Curated chemical-gene interactions, Comparative Toxicogenomics Database
Organism: Mus musculus

Interactions in context:
- the compound inhibits the reaction [[Oxygen deficiency co-treated with Glucose deficiency] results in increased expression of BAX protein] (PMID 39326406)
- the compound inhibits the reaction [[Oxygen deficiency co-treated with Glucose deficiency] results in decreased expression of BCL2 protein] (PMID 39326406)
- the compound inhibits the reaction [[Oxygen deficiency co-treated with Glucose deficiency] results in increased expression of CASP3 protein] (PMID 39326406)
- the compound inhibits the reaction [[Oxygen deficiency co-treated with Glucose deficiency] results in increased expression of IL1B protein] (PMID 39326406)
- the compound inhibits the reaction [[Oxygen deficiency co-treated with Glucose deficiency] results in increased expression of IL6 protein] (PMID 39326406)
- the compound inhibits the reaction [[Oxygen deficiency co-treated with Glucose deficiency] results in increased expression of TNF protein] (PMID 39326406)

Effects on cell and tissue processes:
- [the compound co-treated with Edaravone] inhibits the reaction [[Oxygen deficiency co-treated with Glucose deficiency] results in increased negative regulation of superoxide dismutase activity], in Brain, Hippocampus, Neurons, Cell Line (PMID 39326406)
- the compound inhibits the reaction [[Oxygen deficiency co-treated with Glucose deficiency] results in increased positive regulation of apoptotic process], in Brain, Hippocampus, Neurons, Cell Line (PMID 39326406)
- the compound inhibits the reaction [[Oxygen deficiency co-treated with Glucose deficiency] results in increased positive regulation of lipid catabolic process], in Brain, Hippocampus, Neurons, Cell Line (PMID 39326406)
- the compound inhibits the reaction [[Oxygen deficiency co-treated with Glucose deficiency] results in increased positive regulation of reactive oxygen species biosynthetic process], in Brain, Hippocampus, Neurons, Cell Line (PMID 39326406)

Compound: atractylenolide III (MeSH C424802)
